Possible Homo sapiens genes, matched automatically to the figure's text: PIK3R6, FOS, MAPK12, JUNB, PIK3R4, PIK3CA, FOSL2, FOSB, PIK3R5, JUN, PIK3CD, MAPK13, MAPK14, PIK3CB, AKT2, MAPK11, JUND, PIK3R3, FOSL1, TGFB3, MAPK9, TGFB1, AKT1, PIK3CG, TGFB2, MAPK1, GSK3B, AKT3, MAPK3, MAPK8, MAPK10

Caption: tHGA blocked eosinophil-induced EMT by suppressing TGF-β synthesis via JNK and PI3K pathway. tHGA's inhibition on JNK and PI3K phosphorylation affects downstream AKT, GSK-3β and c-Jun activation in bronchial epithelial cells. As a result, tHGA impedes the formation of active AP-1 that is involved in TGF-β gene transcription and subsequent synthesis. Suppression of AKT activation may also prevent TGF-β mRNA translation.
Paper: Blockade of Eosinophil-Induced Bronchial Epithelial-Mesenchymal Transition with a Geranyl Acetophenone in a Coculture Model. Yu Z. Lee, et al. Front Pharmacol. 2017;8:837. PMC5696322, F8
Pathway figure: tHGA blocked eosinophil-induced EMT by suppressing TGFB synthesis via JNK and PI3K pathway
